MNXR163250: Transport of ValPheArg, Extracellular

Reaction: PMF (MNXM01) [side 1] + Valyl-Phenylalanyl-Arginine (MNXM744977) [side 1] = PMF (MNXM01) [side 2] + Valyl-Phenylalanyl-Arginine (MNXM744977) [side 2]
Mass and charge balanced. Transport between compartments.
Compounds:
- PMF (MNXM01; mnx:PMF), H, charge 1, SMILES [H+]
- Valyl-Phenylalanyl-Arginine (MNXM744977; biggM:valphearg), C20H33N6O4, charge 1, SMILES CC(C)[C@@H](N)C(=O)N[C@@H](CC1=CC=CC=C1)C(=O)N[C@H](CCCNC(N)=[NH2+])C(=O)O

The same reaction in each source database:
- BiGG VALPHEARGt (Transport of ValPheArg, Extracellular): H+ [cytosol] + Valyl-Phenylalanyl-Arginine [cytosol] = H+ [extracellular] + Valyl-Phenylalanyl-Arginine [extracellular]
